KCNE5 (Homo sapiens): relations recorded in Comparative Toxicogenomics Database
Gene-to-gene relations here were derived automatically, often by joining two papers through a shared chemical. They need not mean that one gene acts on the other.

KCNE5 has its expression controlled by TGFB1 [PMID 30165855].
KCNE5 is affected by 17beta-estradiol [PMID 30165855]; 4,4'-sulfonyldiphenol [PMID 31601247]; CGP 52608 [PMID 28238834]; Resveratrol [PMID 23557933]; amiodarone [PMID 19774075]; aristolochic acid A [PMID 33212167]; atrazine [PMID 22378314]; benzo[a]pyrene [PMID 27901495]; carbamazepine [PMID 25979313]; cyclosporin A [PMID 27989131]; silicon dioxide [PMID 25895662]; valproic acid [PMID 17292431, 25979313, 29154799].
KCNE5 is in a complex with RORA.